Wnt5b integrates with Fak1a to mediate cell movements during gastrulation
Wnt5b integrates Fak1a to mediate gastrulation cell movements via Rac1 and Cdc42. I-Chen Hung, et al. Open Biol. 2020 Feb;10(2):190273. PMC7058935, F11

Wnt5b integrates with Fak1a to mediate cell movements during gastrulation. Gastrulation cell migration is controlled by the Wnt5b pathway to activate calcium and Dsh/Daam1. Herein, we identified that Wnt5b can also integrate with FAK signalling, and both Wnt5b and Fak1a then activate small GTPase Rac1 and Cdc42 to mediate actin dynamics during gastrulation. Convergent is mainly mediated by Fak1a-mediated cell migration and extension is exerted by cell intercalation, which requires both Fak1a and Wnt5b.

Candidate Homo sapiens genes, from OCR of the figure and alias matching: WNT5B, SRC, DAAM1, CDC42, RAC1, RYK
